ANKRD62 (Homo sapiens): relations recorded in Comparative Toxicogenomics Database

ANKRD62 is affected by 3',5'-cyclic UMP; cadmium atom [PMID 35301059]; malathion [PMID 37047231].